Target: MMP12
Class: enzyme
Family: M10: Matrix metallopeptidase
Genes: human MMP12; mouse Mmp12; rat Mmp12

Ligands:
- AZD1236 (inhibitor, inhibition, selective; pIC50 8.2; human)
- AZD6605 (inhibitor, inhibition; pIC50 9.2; human)
- BAY-7598 (inhibitor, binding; pKd 11.4; human)
- BAY-7598 (inhibitor, inhibition; pIC50 10.1; human)
- RXP470.1 (inhibitor, inhibition, selective; pKi 8.6; human; PMID 23343195)
- TP0556351 (inhibitor, inhibition; pIC50 5.9; human; PMID 35687819)
- compound 1 [PMID: 24900526] (inhibitor, inhibition, selective; pIC50 6.5; human; PMID 24900526)
- compound 20 [PMID: 22153340] (inhibitor, inhibition; pIC50 10.0; human; PMID 22153340)
- compound 5  [PMID: 24900526] (inhibitor, inhibition; pIC50 4.9; human; This is the prodrug; PMID 24900526)
- ilomastat (inhibitor, inhibition, non-selective; pIC50 9.3; human; PMID 35687819)
- ilomastat (inhibitor, inhibition; pIC50 7.9; human; PMID 14684295)